Pathway figure: Spatially resolved transcriptomics identifies intercellular signaling post-ischemic stroke that controls neural stem cell proliferation
Paper: Spatially resolved transcriptomics identifies intercellular signaling post-ischemic stroke that controls neural stem cell proliferation. He Huang, et al. Stem Cell Reports. 2026 Jun 09;21(6). PMC13261890, F7
Text mining of the figure suggests these Homo sapiens genes: TLR4, DCDC2, FLNB, USO1, NXF1, SEC14L2, TAP1, TAP2, ABCB9, HAVCR2

Caption: Working hypothesis for the impact of galectin-9 centered signaling pathway on NSCs under physiological conditions and post-ischemic strokeGalectin-9 from microglia, vascular endothelial cells, and ependyma cells (Figure 2D) may play different roles in distinctive scenarios. Galectin-9 coming from the microglia and vascular endothelial cells may function as an immunomodulator due to the potential exposure to the external environment in the V-SVZ and the weakened blood-brain barrier. Under physiological conditions, galectin-9 produced by ependymal cells may be crucial for maintaining NSCs in the quiescent state by inhibiting their proliferation. This mechanism could be potentially leveraged during the chronic phase post-ischemic stroke. TLR4 receptors on ependymal cells are activated by proinflammatory cytokines (red oval with a question mark) elicited after stroke. The activated TLR4 signaling pathway triggers ependymal cells, which express galectin-9 under physiological conditions, to increase its expression. Galectin-9 can bind TIM-3 on NSCs and inhibits proliferation to prevent over-proliferation following injury. TAP represents transit-amplifying progenitor; NSC represents neural stem cell
